Pathway figure: Extracellular calcium-sensing receptor regulates human fetal lung development via CFTR
Paper: The extracellular calcium-sensing receptor regulates human fetal lung development via CFTR. Sarah C. Brennan, et al. Sci Rep. 2016;6:21975. PMC4766410, F5
Candidate Homo sapiens genes, from OCR of the figure and alias matching: CFTR, CASR, CLCA1, CLCN2
Candidate Mus musculus genes, from OCR of the figure and alias matching: Cftr, Casr, ci, Clca1, Clcn2

Caption: In both the mouse and human activation of the CaSR via the calcimimetic NPS R-568 leads to an increase in cytosolic Ca2+ through activation of the PI-PLC pathway and release of Ca2+ from intracellular stores. This rise in cytosolic calcium leads to an increase in intracellular cAMP level via a Ca2+-stimulated adenylate cyclase (AC1), and in turn activation of the cAMP-dependent enzyme protein kinase A (PKA). Phosphorylation of the CFTR’s regulatory ‘R’-domain by PKA allows opening of the channel and conductance of Cl− ions through the channel. A similar pathway also appears to be in place in response to fetal hypercalcemia in the human fetal lung, however this is not the case in the mouse where as yet unknown pathway, not involving an apical CFTR channel, appears to induce this increase in fluid secretion.
